Automatic matches of the figure's words to Homo sapiens gene names (unchecked): TOP3B, LUM, FBLN5, COMT, HSD17B7, POSTN, SPINK5, SLC16A2, PLCG2, AHSG, CYBB, CTSG, HPGD, MEMO1, HSP90B1, GFER, ABCA1, CNP, ERLEC1, BHMT, LSS

Caption: The results show that heat stress inhibited the ERK2 signaling pathway to regulate cell survival.
Paper: Label-free Quantitative Analysis of Changes in Broiler Liver Proteins under Heat Stress using SWATH-MS Technology. Xiangfang Tang, et al. Sci Rep. 2015;5:15119. PMC4602270, F6
Pathway figure: Label-free Quantitative Analysis of Changes in Broiler Liver Proteins under Heat Stress using SWATH-MS Technology
